Ferulate
KEGG compound C01494
Also called: Ferulic acid; 4-Hydroxy-3-methoxycinnamic acid; 3-Methoxy-4-hydroxy-trans-cinnamate; 4-Hydroxy-3-methoxycinnamate

Properties:
  Formula: C10H10O4
  Exact mass: 194.0579
  Mol weight: 194.18

Reactions:
  ATP + Ferulate + CoA <=> AMP + Diphosphate + Feruloyl-CoA (R02194, EC 6.2.1.12)
  S-Adenosyl-L-methionine + Caffeate <=> S-Adenosyl-L-homocysteine + Ferulate (R03366, EC 2.1.1.68)
  N-Feruloylglycine + H2O <=> Ferulate + Glycine (R03579, EC 3.5.1.71)
  Coniferyl aldehyde + H2O + NAD+ <=> Ferulate + NADH + H+ (R05700, EC 1.2.1.68)
  Coniferyl aldehyde + H2O + NADP+ <=> Ferulate + NADPH + H+ (R05701, EC 1.2.1.68)
  Ferulate + CoA + ATP <=> Feruloyl-CoA + Products of ATP breakdown (R05744, EC 6.2.1.34)
  Feruloyl-polysaccharide + H2O <=> Ferulate + Polysaccharide (R07292, EC 3.1.1.73)
  Ferulate + NADPH + H+ + Oxygen <=> 5-Hydroxyferulic acid + NADP+ + H2O (R07440, EC 1.14.13.-)
  UDP-glucose + Ferulate <=> 1-O-Feruloyl-beta-D-glucose + UDP (R08839, EC 2.4.1.120, 2.4.1.126)
  Ferulate <=> 4-Vinylguaiacol + CO2 (R11071, EC 4.1.1.102)
  Ferulate + H2O <=> 3-Hydroxy-3-(4-hydroxy-3-methoxyphenyl)propanoate (R13322, EC 4.1.2.65)
  Ferulate + H2O <=> 4-Hydroxy-3-methoxy-benzaldehyde + Acetate (R13324, EC 4.1.2.65)

Pathways:
  Aminobenzoate degradation (map00627)
  Phenylpropanoid biosynthesis (map00940)
  Biosynthesis of various alkaloids (map00996)
  Biosynthesis of phenylpropanoids (map01061)
  Metabolic pathways (map01100)
  Biosynthesis of secondary metabolites (map01110)
  Microbial metabolism in diverse environments (map01120)

Classification:
  Phytochemical compounds > Phenylpropanoids > Monolignols > Coniferyl alcohol derivatives

Cross-references:
  CAS: 537-98-4
  PubChem: 4664
  ChEBI: 17620
  KNApSAcK: C00002743 C00034325
  PDB-CCD: FER[PDBj]
  J-GLOBAL: J7.273G
